Curated chemical-gene interactions, Comparative Toxicogenomics Database
Organism: Homo sapiens

Interactions in context:
- the compound inhibits the reaction [IFNG results in increased expression of STAT1 protein] (PMID 25100250)
- the compound inhibits the reaction [IL6 results in increased expression of STAT3 protein] (PMID 25100250)

Compound: trachelogenin (MeSH C560586)
